ITPRIP (Homo sapiens): relations recorded in Comparative Toxicogenomics Database
Gene-to-gene relations here were derived automatically, often by joining two papers through a shared chemical. They need not mean that one gene acts on the other.

ITPRIP has its expression controlled by GPER1 [PMID 19153601]; INS [PMID 28628672]; NOG [PMID 27188386]; TGFB1 [PMID 30165855].
ITPRIP is affected by (-)-epigallocatechin 3-gallate [PMID 22079256]; 17beta-estradiol [PMID 19153601, 22217510, 30165855]; 3-isobutyl-1-methyl-7H-xanthine [PMID 28628672]; Lactic Acid [PMID 30851411]; Zinc deficiency [PMID 18593933]; acrolein [PMID 32699268]; afimoxifene [PMID 19153601]; aflatoxin B1 [PMID 22100608, 27153756]; all-trans-retinoic acid [PMID 33167477]; alpha-pinene [PMID 32699268]; aristolochic acid A [PMID 33212167]; azathioprine [PMID 22623647]; benzo[a]pyrene [PMID 26238291, 27901495]; bisphenol A [PMID 25181051, 28628672, 29275510, 31601247, 33376534]; bisphenol F [PMID 28628672]; chromium(6+) [PMID 30690063]; cisplatin [PMID 27594783]; copper(II) sulfate [PMID 19549813]; crocidolite asbestos [PMID 24160326, 25757056]; cyclosporin A [PMID 20106945, 25562108]; dexamethasone [PMID 28628672]; dorsomorphin [PMID 27188386]; doxorubicin [PMID 29803840]; fulvestrant [PMID 31601247]; indometacin [PMID 28628672].
ITPRIP is affected by leflunomide [PMID 28988120]; methylmercury chloride [PMID 28001369]; norethisterone acetate [PMID 22217510]; ozone [PMID 32699268, 35430440]; paracetamol [PMID 29067470]; potassium chromate [PMID 22079256, 22714537]; quercetin [PMID 21632981]; silicon dioxide [PMID 25895662]; sulforaphane [PMID 26833863]; sunitinib [PMID 31533062]; temozolomide [PMID 31758290]; trichostatin A [PMID 24935251]; tris(2-butoxyethyl) phosphate [PMID 29024780]; valproic acid [PMID 23179753, 26272509, 27188386, 28001369]; volatile organic compound [PMID 32699268].